MNXR194359: reaction in the MetaNetX namespace

Reaction: reduced [NADPH--hemoprotein reductase] + asperaculane E + O2 = oxidized [NADPH--hemoprotein reductase] + asperaculane G + H2O
Not balanced or not checked.
Compounds:
- reduced [NADPH--hemoprotein reductase] (MNXM1090405; rheaG:11964)
- asperaculane E (MNXM1119290; chebi:155909), C15H21O3, charge -1, SMILES CC1=CC[C@@H]2/C(=C(\C)C(=O)[O-])CC[C@@]2(C)[C@@H](O)C1
- O2 (MNXM735438; chebi:15379), O2, charge 0, SMILES O=O
- oxidized [NADPH--hemoprotein reductase] (MNXM1090406; rheaG:11965)
- asperaculane G (MNXM1119292; chebi:155911), C15H21O4, charge -1, SMILES CC1=CC[C@@H]2/C(=C(\C)C(=O)[O-])C[C@@H](O)[C@@]2(C)[C@@H](O)C1
- H2O (WATER; mnx:WATER), H2O, charge 0, SMILES [H]O[H]

The same reaction in each source database:
- Rhea 65088: asperaculane E + reduced [NADPH--hemoprotein reductase] + O2 = asperaculane G + oxidized [NADPH--hemoprotein reductase] + H2O + H(+)
